Caption: Neurofibromin structure and function. (a) Neurofibromin is a 2,818-amino-acid cytoplasmic protein with three alternatively spliced exons (9a, 23a, and 48a) and a central GAP-related domain (GRD). GAPs are negative regulators of RAS by accelerating the conversion of active GTP-bound RAS to its inactive GDP-bound form. (b) Loss of neurofibromin function leads to increased RAS pathway (RAF/MEK/ERK or PI3K/AKT/mTOR) signaling as well as reduced cAMP generation.
Paper: Using the Neurofibromatosis Tumor Predisposition Syndromes to Understand Normal Nervous System Development. Cynthia Garcia, et al. Scientifica (Cairo). 2014;2014:915725. PMC4163293, F3
Pathway figure: Neurofibromin structure and function
